Citric Acid
Macaca fascicularis, Comparative Toxicogenomics Database, MeSH D019343

Effects on cell and tissue processes:
- [Moxifloxacin inhibits the reaction [[Sodium Lactate co-treated with Pyruvates] results in increased gluconeogenesis]] which results in decreased abundance of Citric Acid, in Hepatocytes, Cells, Cultured (PMID 32004540)
